MNXR105793: Y+LAT2 Utilized transport

Reaction: L-threonine (MNXM142) [side 1] + Na(+) (MNXM27) [side 1] + L-isoleucine (MNXM728337) [side 2] = L-threonine (MNXM142) [side 2] + Na(+) (MNXM27) [side 2] + L-isoleucine (MNXM728337) [side 1]
Mass and charge balanced. Transport between compartments.
Compounds:
- L-threonine (MNXM142; chebi:57926), C4H9NO3, charge 0, SMILES C[C@@H](O)[C@H]([NH3+])C(=O)[O-]
- Na(+) (MNXM27; chebi:29101), Na, charge 1, SMILES [Na+]
- L-isoleucine (MNXM728337; chebi:58045), C6H13NO2, charge 0, SMILES CC[C@H](C)[C@H]([NH3+])C(=O)[O-]

The same reaction in each source database:
- BiGG r1881 (Y+LAT2 Utilized transport): Sodium [cytosol] + L-Threonine [cytosol] + L-Isoleucine [extracellular] = L-Isoleucine [cytosol] + Sodium [extracellular] + L-Threonine [extracellular]
- VMH r1881: Sodium [extracellular] + L-threonine [extracellular] + L-isoleucine [cytosol] => Sodium [cytosol] + L-threonine [cytosol] + L-isoleucine [extracellular]
